# Cymoxanil
KEGG compound C18498

Properties
  Formula: C7H10N4O3
  Exact mass: 198.0753
  Mol weight: 198.1793

Classification
  Pesticides > Pesticides > Fungicides > Aliphatic nitrogen fungicides

Cross-references
  CAS: 57966-95-7
  PubChem: 124489172
  ChEBI: 81788
